STB2 (SGD:S000004657)
Organism: Saccharomyces cerevisiae S288C
Type: Gene Ontology causal activity model

Annotated activities:
- STB2 has no recorded molecular function [no data found: GO_REF:0000015]
- STB2 has no recorded biological process [no data found: GO_REF:0000015]
Other statements:
- STB2 (part of Sin3-type complex) [direct assay: PMID 9393435]